# NKD1
Organism: Homo sapiens
Identifier: Q969G9
Protein name: Protein naked cuticle homolog 1

Regulation collected from pathway and interaction resources:
CTNNB1 (Catenin beta-1) induces transcription of NKD1 [TFactS; PMID 15473860]
FOXP3 (Forkhead box protein P3) regulates transcription of NKD1 [HTRIdb; PMID 20554955]
Transcription factors without a cited paper, each regulates transcription of NKD1: LEF1, TCF7 [JASPAR, KEGG, DoRothEA confidence C]; TCF7L1 [HOCOMOCO, KEGG, DoRothEA confidence C]; TCF7L2 [HOCOMOCO, JASPAR, KEGG, DoRothEA confidence C]
hsa-let-7b-5p targets the mRNA of NKD1 [miRTarBase; PMID 36445120]
hsa-miR-195-5p targets the mRNA of NKD1 [miRTarBase; PMID 28032380]

Intercellular roles and location: intracellular, plasma membrane
SignaLink pathways: WNT